Pathway figure: Pathway Tools output of gene expression data of L664 relative to SL1344
Paper: The TCA cycle is not required for selection or survival of multidrug-resistant Salmonella. Vito Ricci, et al. J Antimicrob Chemother. 2012 Mar;67(3):589-599. PMC4125622, F1
Possible Homo sapiens genes, matched automatically to the figure's text: ENO4, PRKG1, ENO3, SDHD, SDHC, ENO2, FBXO3, FBP1, SDHB, ENO1, SDHA

Caption: Pathway Tools output of gene expression data of L664 relative to SL1344. Values show the altered expression of 14 genes in the glycolysis and TCA cycle pathways. Where no value is shown, no change in expression was detected. Values in bold text indicate those where differential expression was verified by RT–PCR.
